Regulator: ZNF132 (zinc finger protein 132)
Species: Homo sapiens
Database: CollecTRI2
Regulator class: DNA-binding transcription factor
Content: signed links from curated resources and from text mining of abstracts (ExTRI2); counts in brackets are statements of an increase or a decrease

Repressed targets (1):
- PLAG1 (PLAG1 zinc finger): ExTRI2; PMID 21445975
